Caption: Schematic representation of the mechanism by which MBL alleviates the progression of RA. MBL inhibits the progression of mouse AIA via increasing the MDSCs frequency and decreasing T cells proliferation. Mechanistic studies established that MBL inhibited MDSCs apoptosis via down-regulating TNF-α/TNFR1-induced activation of FADD/caspase 8/caspase 3 signaling pathway.
Paper: Mannan-Binding Lectin Deficiency Limits Inflammation-induced Myeloid-Derived Suppressor Cells Expansion via Modulating Tumor Necrosis Factor Alpha-triggered Apoptosis. Lijun Dong, et al. Int J Biol Sci. 2022;18(4):1580-1593. PMC8898356, F9
Pathway figure: Mannan-Binding Lectin Deficiency Limits Inflammation-induced Myeloid-Derived Suppressor Cells Expansion via Modulating Tumor Necrosis Factor Alpha-triggered Apoptosis
